# XIN_ABA-ROP10-1-WT_DN

Organism: Arabidopsis thaliana
Source: PlantGSEA

Commonly activated and repressed by ABA in Ws and rop10-1 (Table S 8 PubmedID:16258012)

Genes (221):
AAP1, ABCG1, ABCG22, ABCG6, ABF3, ABI1, AGP14, AGP2, AIR12, AIRP2, ALMT1, ALMT12, AP4.3A, APL3, AR791, ARD4, AT1G05340, AT1G09480, AT1G09490, AT1G10640, AT1G14730, AT1G19970, AT1G20070, AT1G26450, AT1G30700,
AT1G50630, AT1G53560, AT1G56300, AT1G56320, AT1G59740, AT1G61890, AT1G65690, AT1G67360, AT1G68570, AT1G68850, AT1G73390, AT1G73480, AT1G74460, AT1G75170, AT1G75900, AT1G78070, AT1G78210, AT2G04570, AT2G05540, AT2G17500, AT2G22510, AT2G22930, AT2G23540, AT2G28400, AT2G34810,
AT2G37870, AT2G39110, AT2G39920, AT2G41190, AT2G47780, AT2G48130, AT3G05640, AT3G11420, AT3G14060, AT3G14067, AT3G15350, AT3G22600, AT3G22620, AT3G43270, AT3G48460, AT3G48510, AT3G53980, AT3G56080, AT3G57010, AT4G09500, AT4G14270, AT4G17280, AT4G18650, AT4G21630, AT4G21640,
AT4G21650, AT4G23050, AT4G24130, AT4G27560, AT4G27570, AT4G30470, AT4G33040, AT4G33540, AT4G33550, AT4G36610, AT5G02230, AT5G09620, AT5G12420, AT5G13400, AT5G14130, AT5G15180, AT5G15190, AT5G22460, AT5G22860, AT5G37990, AT5G38030, AT5G43150, AT5G45950, AT5G47330, AT5G47530,
AT5G54300, AT5G57040, AT5G57610, AT5G57785, AT5G59845, AT5G61820, AT5G65990, AT5G66000, BAM1, BETA-VPE, BGAL12, BGAL8, BGAL9, BGLU45, BGLU7, bHLH093, CAX3, CEP3, CER3, CHIA, ChiC, CHX17, CIPK5, COR15A, COR413-PM1,
COR47, CORI3, CPK15, CYP707A2, CYP71B28, CYS2, DIN2, EDA4, ENODL18, ERD10, ERD9, ESL1, EULS3, EXLB1, EXPA16, EXPA4, FAR1, FBH3, FMO GS-OX4, G-TMT, G3Pp4, GA2OX6, GBF3, GGH2, GH3.17,
GolS1, GPAT4, GPDHC1, GSTU8, HAB1, HAE, HAI1, HB-12, HB-7, HCHIB, HHP1, HVA22D, IGMT5, KCS3, KIN1, LACS2, LACS8, LEA14, LTI30, LTI78, LTP3, MBF1C, MIZ1, MYB3, MYB74,
MYB96, NAC032, NDB2, NHX2, NIC3, P5CS1, P5CS2, PAL4, PAS2, PELPK1, PELPK2, PGDH, PIP1;4, PLP1, PLP5, PP2CA, RCI2A, RCI2B, RD20, RD26, RWP1, SAC3A, SBTI1.1, scpl10, SCPL11,
SCPL12, SIP3, SKP2A, SKP2B, SNRK2.7, SPDS3, SPS2F, SQP2, ST2A, STR18, SULTR3;1, SUS1, TIP2;2, TIP2;3, TLP-3, TPS-CIN, TRX5, UGE5, UGT76E11, WES1, ZW9

Collection: Literature
